Oxytocin receptor (gene OXTR, UniProt A0T1J2, HMDBP10750, locus 3p25)

Organism: Homo sapiens
General function: Involved in oxytocin receptor activity

Associated metabolites:
Oxytocin

Gene Ontology:
Component: cell part; integral to membrane; intrinsic to membrane; membrane part
Function: peptide receptor activity; peptide receptor activity, g-protein coupled; vasopressin receptor activity; oxytocin receptor activity; molecular transducer activity; signal transducer activity; receptor activity
Process: signaling; g-protein coupled receptor protein signaling pathway; cell surface receptor linked signaling pathway; signaling pathway